Organism: Staphylococcus aureus (strain NCTC 8325 / PS 47)

Sub-pathway: acetyl-CoA from acetate
Step 1 of 2: Acetate kinase, gene ackA (SAOUHSC_01820), UniProt Q2FXL5, EC 2.7.2.1
  acetate + ATP = acetyl phosphate + ADP [RHEA:11352]
  Cofactors: Mg(2+), Mn(2+)
  Location: Cytoplasm
  Function: Catalyzes the formation of acetyl phosphate from acetate and ATP. Can also catalyze the reverse reaction.
  Evidence for the pathway: by sequence model

Pathway: acetyl-CoA biosynthesis (metabolic intermediate biosynthesis) in Staphylococcus aureus (strain NCTC 8325 / PS 47).
